Regulation of Ascorbate-Glutathione Pathway in Mitigating Oxidative Damage in Plants under Abiotic Stress
Regulation of Ascorbate-Glutathione Pathway in Mitigating Oxidative Damage in Plants under Abiotic Stress. Mirza Hasanuzzaman, et al. Antioxidants (Basel). 2019 Sep;8(9):384. PMC6770940, F2

Ascorbate biosynthesis and metabolism is a complex set of reactions, some involving unidentified enzymes; some of the products are reactive and potentially damaging carbonyl compounds, (A) biosynthetic pathway; and, (B) regeneration and degradation pathways in plants. The metabolites in the violate box represent the name of each biosynthetic pathway. The elaborated name of enzymes are as follows (HK: Hexokinase; PGI: glucose-6-phosphate isomerase; PMI: mannose-6-phosphate isomeras; PMM: phosphomannomutase; TC1 or GMP: GDP-d-mannose pyrophosphorylase/mannose-1-phosphate guanylyltransferase; VTC2 or GGP: GDP-d-mannose 3′,5′-epimerase, GME: GDP-l-galactose phosphorylase;VTC4 or GPP:l-galactose-1-phosphate phosphatase; GalDH: l-galactose dehydrogenase; l-GalLDH: l-galactono-1,4-lactone dehydrogenase; ?: nucleotide pyrophosphatase or sugar-1-phosphate guanyltransferase; ??: sugar phosphatase; l-GulDH: l-gulose dehydrogenase; l-GulL: l-gulonolactonase; l-GulLOX: l-gulono-1,4-lactone oxidase; PPGT: polygalacturonate 4-alpha-galacturonosyltransferase; d-GalPUT: d-galacturonate-1-phosphate uridyltransferase; d-GalUR: d-galacturonate reductase; AL: aldonolactonase; PGM: phosphoglucomutase; UDPGluPP: UDP-glucose-pyrophosphorylase; UDP-GluDH: UDP-glucose dehydrogenase; UDP-GluPUT: glucuronate-1-phosphate uridylyltransferase; d-GluPP: d-glucurono-1-phosphate phosphatase; MIOX: myo-inositol oxygenase;d-GluR: d-glucuronate reductase; MDHAR: monodehydroascorbate reductase; DHAR: dehydroascorbate reductase;l-IDH: l-Idodonate dehydrogenase).
